Automatic matches of the figure's words to Homo sapiens gene names (unchecked): CSF1, CSF1R, CDH1

Caption: Regulatory effects of novel-m0230-3p on cell TJs and adhesion via CSF1/CSF1R/Ras signaling pathway in yak SCs. Abbreviations: CSF1: colony-stimulating factor 1; CSF1R: colony-stimulating factor 1 receptor; ZO-1: TJP1 (ZO1) tight junction protein 1
Paper: The Novel-m0230-3p miRNA Modulates the CSF1/CSF1R/Ras Pathway to Regulate the Cell Tight Junctions and Blood–Testis Barrier in Yak. Qiu Yan, et al. Cells. 2024 Aug;13(15). PMC11311379, F9
Pathway figure: Regulatory effects of novel-m0230-3p on cell TJs and adhesion via CSF1/CSF1R/Ras signaling pathway in yak SCs
